Reaction: ATP + Dehydro-TMP <-> ADP + Dehydro-TDP (SABIO-RK)

Mycobacterium tuberculosis: dTMP kinase (EC 2.7.4.9), tmk (P9WKE1). Source: Thymidylate kinase of Mycobacterium tuberculosis: a chimera sharing properties common to eukaryotic and bacterial enzymes (PMID 11369858).
  Dehydro-TMP + ATP => Dehydro-TDP + ADP; recombinant; pH 7.4, 30 °C; concentration(ATP) 0.0005 M, Km(Dehydro-TMP) 0.00014 M, concentration(Dehydro-TMP) 5e-05 to 0.0036 M, Vmax 2.667e-06 mol s^-1 g^-1